A KEGG ortholog group

Functional classification
* KEGG Orthology (KO) > Brite Hierarchies > Protein families: genetic information processing > Transcription factors
* Transcription factors > Eukaryotic type > Zinc finger > Cys2His2 others

The ortholog described above: zinc finger protein 16
KEGG ortholog K26101
Symbol: ZNF16, HZF1

Genes in model organisms
* Homo sapiens (human): ZNF16

References
* Peng H et al. Identification and characterization of a novel zinc finger protein (HZF1) gene and its function in erythroid and megakaryocytic differentiation of K562 cells. Leukemia 20:1109-16 (2006) doi:10.1038/sj.leu.2404212
